MNXR188958: UDP exchange

Reaction: UDP [side 1] = UDP [side 2]
Mass and charge balanced. Transport between compartments.
Compounds:
- UDP (MNXM1102128; chebi:58223), C9H11N2O12P2, charge -3, SMILES O=C1C=CN([C@@H]2O[C@H](COP(=O)([O-])OP(=O)([O-])[O-])[C@@H](O)[C@H]2O)C(=O)N1

The same reaction in each source database:
- BiGG EX_udp_e (UDP exchange): UDP C9H11N2O12P2 [model boundary] = UDP C9H11N2O12P2 [extracellular]
- BiGG UDPt_h (UDP transport from chloroplast to the cytosol): UDP C9H11N2O12P2 [cytosol] = UDP C9H11N2O12P2 [chloroplast]
- BiGG UDPtg (Udp intracellular transport, golgi): UDP C9H11N2O12P2 [Golgi] = H+ [cytosol] + UDP C9H11N2O12P2 [cytosol]
- BiGG UDPth (UDP transport via diffusion, chloroplast): H+ [chloroplast] + UDP C9H11N2O12P2 [chloroplast] = UDP C9H11N2O12P2 [cytosol]
- BiGG UDPtl (Udp intracellular transport): UDP C9H11N2O12P2 [lysosome] = UDP C9H11N2O12P2 [cytosol]
- BiGG UDPtm (Udp intracellular transport, mitochondria): UDP C9H11N2O12P2 [mitochondrion] = UDP C9H11N2O12P2 [cytosol]
- BiGG UDPtn (Udp intracellular transport, nucleus): UDP C9H11N2O12P2 [nucleus] = UDP C9H11N2O12P2 [cytosol]
- ModelSEED rxn29340 (TRANS-RXNBWI-115437.ce; UDP transport via diffusion; udp intracellular transport): UDP [outside] = UDP [inside]
- ModelSEED rxn32230 (TRANS-RXNBWI-115437.ce; TR_met1162_c_g; UDP transport via diffusion; udp intracellular transport): UDP [inside] = UDP [outside]
- ModelSEED rxn32236 (TRANS-RXNBWI-115437.ce; TR_met1162_c_r; UDP transport via diffusion; udp intracellular transport): UDP [inside] = UDP [outside]
- ModelSEED rxn34416 (UDP transport via diffusion, chloroplast; R_UDPth; TRANS-RXNBWI-115437.ce; UDP transport via diffusion; udp intracellular transport): UDP [inside] = UDP [outside]
- ModelSEED rxn34537 (udp intracellular transport, mitochondria; R_UDPtm; TRANS-RXNBWI-115437.ce; UDP transport via diffusion; udp intracellular transport): UDP [inside] = UDP [outside]
- ModelSEED rxn34547 (udp intracellular transport, nucleus; R_UDPtn; TRANS-RXNBWI-115437.ce; UDP transport via diffusion; udp intracellular transport): UDP [inside] = UDP [outside]
- VMH UDPtl: UDP [cytosol] => UDP [lysosome]
